1-deoxy-D-xylulose 5-phosphate biosynthesis in Yersinia pestis bv. Antiqua (strain Antiqua)

Class: Metabolic intermediate biosynthesis

Sub-pathway: 1-deoxy-D-xylulose 5-phosphate from D-glyceraldehyde 3-phosphate and pyruvate
Step 1 of 1: 1-deoxy-D-xylulose-5-phosphate synthase, gene dxs (YPA_2671), UniProt Q1C4I9, EC 2.2.1.7
  D-glyceraldehyde 3-phosphate + pyruvate + H(+) = 1-deoxy-D-xylulose 5-phosphate + CO2 [RHEA:12605]
  Cofactors: Mg(2+), thiamine diphosphate
  Function: Catalyzes the acyloin condensation reaction between C atoms 2 and 3 of pyruvate and glyceraldehyde 3-phosphate to yield 1-deoxy-D-xylulose-5-phosphate (DXP).
  Evidence for the pathway: by sequence model
